Compound: Phthalate
KEGG compound C01606
Also called: o-Phthalic acid; 1,2-Benzenedicarboxylic acid

Properties:
- Formula: C8H6O4
- Exact mass: 166.0266
- Mol weight: 166.13

Reactions:
- Phthalate + Oxygen + NADH + H+ <=> cis-4,5-Dihydroxycyclohexa-1(6),2-diene-1,2-dicarboxylate + NAD+ (R03630, EC 1.14.12.7)
- Phthalylamide + H2O <=> Phthalate + Amine (R05167, EC 3.5.1.79)
- 2-Carboxybenzaldehyde + NAD+ + H2O <=> Phthalate + NADH + H+ (R05643, EC 1.2.1.78)
- 1,2-Dihydrophthalic acid + NAD+ <=> Phthalate + NADH + H+ (R07703, EC 1.3.1.19)
- 2-Hydroxy-6-oxo-6-(2-carboxyphenyl)-hexa-2,4-dienoate + H2O <=> Phthalate + 2-Hydroxy-2,4-pentadienoate (R07802, EC 3.7.1.-)
- Phthalate + Oxygen + NADH + H+ <=> Phthalate 3,4-cis-dihydrodiol + NAD+ (R09227, EC 1.14.12.-)
- Reactive Blue 5 + 2 Hydrogen peroxide <=> Phthalate + 2,2'-Disulfonyl azobenzene + 3-[(4-Amino-6-chloro-1,3,5-triazin-2-yl)amino]benzenesulfonate + 2 H2O (R10915, EC 1.11.1.19)

Pathways:
- Polycyclic aromatic hydrocarbon degradation (map00624)
- Metabolic pathways (map01100)
- Microbial metabolism in diverse environments (map01120)
- Degradation of aromatic compounds (map01220)
- ABC transporters (map02010)

Modules:
- Phthalate degradation, phthalate => protocatechuate (M00623)
- Phthalate degradation, phthalate => protocatechuate (M00636)

Cross-references:
- CAS: 88-99-3
- PubChem: 4759
- ChEBI: 17563 29069
- PDB-CCD: PHT[PDBj]
- J-GLOBAL: J3.547E
